Pathway figure: The thiamine-dependent enzyme transketolase is an important enzyme in the breakdown of glucose through a biochemical pathway called the pentose phosphate pathway
Paper: The Role of Thiamine Deficiency in Alcoholic Brain Disease. Peter R. Martin, et al. Alcohol Res Health. 2003;27(2):134-142. PMC6668887, F2

Caption: The thiamine-dependent enzyme transketolase is an important enzyme in the breakdown of glucose through a biochemical pathway called the pentose phosphate pathway. Glucose is first converted to a molecule called glucose-6-phosphate, which enters the pentose phosphate pathway where it is further modified by transketolase. During that reaction, two products are formed—the sugar ribose-5-phosphate and a molecule called reduced nicotinamide adenine dinucleotide phosphate (NADPH). Ribose-5-phosphate is needed for the synthesis of nucleic acids, complex sugar molecules, and other compounds called coenzymes that are essential for the functioning of various enzymes. NADPH provides hydrogen atoms for chemical reactions that result in the production of coenzymes, steroids, fatty acids, amino acids, and neurotransmitters. In addition, NADPH plays an important role in the synthesis of glutathione, a compound that is essential to the body’s defense against damage from oxidative stress. Reduced transketolase activity interferes with all these essential biochemical processes.
